Pathway figure: Model summarizing the light induction pathway for carotenogenesis in M
Paper: CarF Mediates Signaling by Singlet Oxygen, Generated via Photoexcited Protoporphyrin IX, in Myxococcus xanthus Light-Induced Carotenogenesis. Marisa Galbis-Martínez, et al. J Bacteriol. 2012 Mar;194(6):1427-1436. PMC3294824, F6
Automatic matches of the figure's words to Homo sapiens gene names (unchecked): STX8, SMR3B, CARF, FAM3B, TNFSF14

Caption: Model summarizing the light induction pathway for carotenogenesis in M. xanthus. Light excites PPIX in the inner membrane (IM) to the high-energy 3PPIX state, which interacts with molecular oxygen to generate 1O2. The latter is signaled via CarF (an anti-anti-σ factor) to inactivate CarR, the anti-σ of the ECF-σ factor CarQ. CarQ, CarR, and CarF are shown as forming a complex with no direct interactions between CarQ and CarF (see the text for details). Freed CarQ associates with core RNAP, and the corresponding RNAP holoenzyme activates PQRS and PI, the promoters of the regulatory carQRS operon and of the carotenogenic crtIb gene, respectively, in the presence of other factors not shown for simplicity. CarS, expressed in the light from PQRS, counteracts repression of PB by CarA or CarH (in the presence of 5′-deoxyadenosylcobalamin, AdoB12) () to drive expression of the carB operon, which contains the carotenogenic crtEIaBDC genes. The carA operon, which includes crtYcYd (also involved in carotenogenesis), is transcribed from a light-independent promoter as well as via transcriptional read-through from PB. In a distinct light-dependent pathway, disruption of the photosensitive AdoB12 by light leads to loss of PB repression by CarH. Quenching of the high-energy 3PPIX and 1O2 by the carotenoids produced in response to light results in photoprotection as well as downregulation of carotenogenesis. The chain of events from light to PPIX and then onto 1O2 and CarF is based on this study; other elements of the pathway were reviewed in reference . Ovals depict protein factors, squat arrows show genes or operons, solid arrows and blunt-ended lines indicate positive and negative regulation, respectively, and dotted arrows point to the products generated.
